# episterol ester
Type: small molecule
Organism: Homo sapiens
Identifier: CHEBI:52393

Curated causal relations that act on it:
1. DAGLB (Diacylglycerol lipase-beta) up-regulates the quantity of episterol ester (small molecule) by chemical modification.
  Evidence (PMID 26787883; Homo sapiens): Diacylglycerol lipases (DAGLα and DAGLβ) convert diacylglycerol to the endocannabinoid 2-arachidonoylglycerol.
2. PTGS2 (Prostaglandin G/H synthase 2) down-regulates the quantity of episterol ester (small molecule) by chemical modification.
  Evidence (PMID 19126760; Homo sapiens): After biosynthesis, 2-AG is partially degraded by postsynaptic COX-2, and partly released to the extracellular space.